nucleus (part 1 of 3)
Organism: Homo sapiens
Source: Ramilowski location, location

Members (8019):
1.  CXorf49B, 2, A1CF, AAAS, AAGAB, AAK1, AAR2, AATF, ABCA13, ABCA2, ABCC2, ABCC4, ABCC5, ABCE1, ABCF1, ABCG4, ABHD14B, ABI1, ABI2, ABL1, ABL2, ABLIM1, ABRA, ABRAXAS1, ABRAXAS2, ABT1, ABTB2, ABTB3, ACACA, ACACB, ACAP3, ACBD5, ACD, ACHE, ACIN1, ACOT7, ACOX1, ACP3, ACRBP, ACRV1, ACTB, ACTC1, ACTL6A, ACTL6B, ACTL7A, ACTN1, ACTN4, ACTR3, ACTR5, ACTR8
2. ACTRT3, ACYP2, ADAD1, ADAD2, ADAM10, ADAM17, ADAM32, ADAM33, ADAM9, ADAMTS12, ADAP1, ADAR, ADARB1, ADARB2, ADAT1, ADCY10, ADD1, ADD2, ADD3, ADGB, ADGRA3, ADGRE3, ADGRG2, ADH5, ADI1, ADIG, ADIRF, ADNP, ADNP2, ADO, ADPRS, ADRA2A, ADRM1, AEBP1, AEBP2, AEN, AFDN, AFF1, AFF2, AFF3, AFF4, AFG1L, AFG2B, AFMID, AGAP2, AGBL5, AGFG1, AGGF1, AGO2, AGTPBP1
3. AHCTF1, AHI1, AHNAK, AHNAK2, AHR, AHRR, AICDA, AIDA, AIF1, AIFM1, AIFM3, AIM2, AIMP1, AIMP2, AIP, AIPL1, AIRE, AIRIM, AJUBA, AK6, AKAIN1, AKAP1, AKAP10, AKAP11, AKAP12, AKAP13, AKAP17A, AKAP3, AKAP5, AKAP6, AKAP7, AKAP8, AKAP8L, AKIP1, AKIRIN1, AKIRIN2, AKNA, AKNAD1, AKT1, AKT2, AKT3, AKTIP, ALDH3A1, ALDH5A1, ALDH7A1, ALDOA, ALG1, ALKBH1, ALKBH2, ALKBH3
4. ALKBH4, ALKBH5, ALKBH6, ALKBH7, ALKBH8, ALMS1, ALOX15B, ALOX5, ALOX5AP, ALPI, ALPK1, ALPK2, ALPK3, ALX1, ALX3, ALX4, ALYREF, AMBRA1, AMER1, AMER3, AMIGO2, AMPD2, AMZ1, AMZ2, ANAPC1, ANAPC10, ANAPC11, ANAPC13, ANAPC15, ANAPC16, ANAPC2, ANAPC4, ANAPC5, ANG, ANGEL2, ANHX, ANK1, ANK2, ANKAR, ANKDD1B, ANKFN1, ANKFY1, ANKH, ANKRA2, ANKRD1, ANKRD10, ANKRD11, ANKRD12, ANKRD13D, ANKRD17
5. ANKRD18A, ANKRD2, ANKRD20A1, ANKRD20A2P, ANKRD20A3P, ANKRD23, ANKRD28, ANKRD30A, ANKRD30B, ANKRD31, ANKRD34B, ANKRD37, ANKRD40, ANKRD42, ANKRD44, ANKRD49, ANKRD52, ANKRD54, ANKRD66, ANKRD9, ANKS1B, ANKUB1, ANLN, ANP32A, ANP32B, ANP32D, ANP32E, ANTXR1, ANXA1, ANXA11, ANXA2, ANXA4, ANXA5, ANXA7, ANXA9, AP1AR, AP1S1, AP1S2, AP1S3, AP2S1, AP3B1, AP3B2, AP3D1, AP3S1, AP3S2, AP4S1, AP5S1, AP5Z1, APAF1, APBA1
6. APBA2, APBB1, APBB2, APBB3, APC, APC2, APCS, APEX1, APEX2, API5, APLF, APLP2, APOBEC1, APOBEC2, APOBEC3A, APOBEC3B, APOBEC3C, APOBEC3G, APOBEC3H, APOBEC4, APOOL, APP, APPBP2, APPL1, APPL2, APTX, AQR, AR, ARAF, ARAP1, ARAP2, AREL1, ARFGAP2, ARFGEF1, ARFGEF2, ARFGEF3, ARFIP2, ARGFX, ARGLU1, ARHGAP15, ARHGAP17, ARHGAP19, ARHGAP22, ARHGAP35, ARHGAP39, ARHGAP45, ARHGAP5, ARHGEF11, ARHGEF6, ARID1A
7. ARID1B, ARID2, ARID3A, ARID3B, ARID3C, ARID4A, ARID4B, ARID5A, ARID5B, ARIH1, ARIH2, ARK2N, ARL2, ARL2BP, ARL3, ARL4A, ARL4C, ARL4D, ARL5A, ARL6, ARL6IP4, ARMC12, ARMC2, ARMC5, ARMC6, ARMC7, ARMC9, ARMH1, ARMH3, ARNT, ARNT2, ARPC1A, ARPC1B, ARPC2, ARPC3, ARPC4, ARRB1, ARRB2, ARVCF, ARX, ASB10, ASB12, ASB14, ASB16, ASB3, ASB7, ASB8, ASCC1, ASCC2, ASCC3
8. ASCL1, ASCL2, ASCL3, ASCL4, ASCL5, ASF1A, ASF1B, ASH1L, ASH2L, ASPA, ASPM, ASPSCR1, ASS1, ASTE1, ASXL1, ASXL2, ASXL3, ASZ1, ATAD1, ATAD2, ATAD2B, ATAD3A, ATAD5, ATAT1, ATE1, ATF1, ATF2, ATF3, ATF4, ATF5, ATF6, ATF6B, ATF7, ATF7IP, ATF7IP2, ATG101, ATG13, ATG14, ATG16L1, ATG16L2, ATG2A, ATG2B, ATG4B, ATG5, ATG7, ATG9A, ATL2, ATM, ATMIN, ATN1
9. ATOH1, ATOH7, ATOH8, ATOSA, ATOSB, ATOX1, ATP13A3, ATP2A2, ATP2B1, ATP2B4, ATP5F1B, ATP5IF1, ATP6V1D, ATP6V1H, ATR, ATRIP, ATRX, ATXN1, ATXN1L, ATXN2, ATXN2L, ATXN3, ATXN3L, ATXN7, ATXN7L1, ATXN7L3, ATXN7L3B, ATXN8, AURKAIP1, AURKB, AURKC, AUTS2, AVEN, AVP, AVPI1, AXIN1, AXIN2, AZI2, AZU1, B9D2, BAALC, BABAM1, BABAM2, BACC1, BACH1, BACH2, BAD, BAG1, BAG2, BAG6
10. BAHCC1, BAHD1, BAIAP2, BANF1, BANF2, BANP, BAP1, BARD1, BARHL1, BARHL2, BARX1, BARX2, BASP1, BATF, BATF2, BATF3, BAX, BAZ1A, BAZ1B, BAZ2A, BAZ2B, BBLN, BBOF1, BBS9, BBX, BCAR1, BCAR3, BCAS2, BCAS3, BCCIP, BCL10, BCL11A, BCL11B, BCL2, BCL2L1, BCL2L11, BCL2L12, BCL2L13, BCL2L14, BCL2L2, BCL3, BCL6, BCL6B, BCL7A, BCL7B, BCL7C, BCL9, BCL9L, BCLAF1, BCLAF3
11. BCOR, BCORL1, BCR, BDP1, BEAN1, BECN1, BEGAIN, BEND3, BEND5, BEND6, BEND7, BET1, BEX1, BEX2, BEX3, BEX4, BHLHA15, BHLHA9, BHLHE22, BHLHE23, BHLHE40, BHLHE41, BICD2, BICRA, BICRAL, BID, BIK, BIN1, BIRC2, BIRC3, BIRC5, BIRC6, BIRC7, BIVM, BLM, BLMH, BLOC1S5, BLOC1S6, BLTP1, BLTP3A, BLTP3B, BLVRA, BLZF1, BMAL1, BMAL2, BMI1, BMP1, BMP2K, BMS1, BNC1
12. BNC2, BNIP1, BNIP3, BNIP3L, BNIP5, BOD1, BOD1L1, BOD1L2, BOLL, BOP1, BORA, BORCS5, BORCS6, BORCS7, BORCS8, BPTF, BPY2, BRAF, BRAT1, BRCA1, BRCA2, BRCC3, BRD1, BRD10, BRD2, BRD3, BRD4, BRD7, BRD8, BRD9, BRDT, BRF1, BRF2, BRIP1, BRIX1, BRME1, BRMS1, BRMS1L, BRPF1, BRPF3, BRSK1, BRSK2, BRWD1, BRWD3, BSG, BSN, BSX, BTAF1, BTBD1, BTBD10
13. BTBD18, BTBD19, BTBD2, BTBD7, BTBD8, BTF3, BTF3L4, BTG1, BTG2, BTK, BTNL8, BTRC, BUB1, BUB1B, BUB3, BUD13, BUD23, BUD31, BYSL, BZW1, BZW2, C10orf120, C10orf67, C10orf95, C11orf16, C11orf52, C11orf54, C11orf86, C11orf91, C11orf96, C12orf42, C12orf50, C12orf54, C12orf56, C12orf60, C12orf71, C14orf93, C15orf32, C15orf62, C16orf46, C16orf78, C16orf86, C16orf87, C17orf100, C17orf50, C17orf75, C17orf78, C18orf21, C18orf63, C19orf18
14. C19orf44, C19orf53, C19orf67, C19orf81, C1D, C1QBP, C1orf105, C1orf115, C1orf141, C1orf159, C1orf167, C1orf174, C1orf185, C1orf216, C1orf220, C1orf226, C1orf43, C1orf52, C1orf87, C1orf94, C20orf144, C20orf202, C21orf140, C21orf58, C22orf15, C22orf23, C22orf31, C2CD2, C2CD2L, C2CD3, C2CD4A, C2CD4B, C2CD4C, C2CD4D, C2CD5, C2CD6, C2orf15, C2orf42, C2orf49, C2orf68, C2orf72, C2orf80, C2orf81, C3orf20, C3orf22, C3orf38, C3orf62, C3orf70, C4orf17, C4orf46
15. C4orf50, C4orf51, C5orf22, C5orf24, C5orf34, C5orf47, C5orf52, C5orf58, C6orf118, C6orf136, C6orf52, C6orf62, C6orf89, C7orf25, C7orf33, C7orf57, C8orf33, C8orf34, C8orf48, C8orf58, C8orf74, C8orf76, C8orf88, C9orf152, C9orf153, C9orf40, C9orf43, C9orf50, C9orf72, C9orf78, CA10, CA2, CA9, CAAP1, CABIN1, CABLES1, CABYR, CACNA1A, CACNA1B, CACNA1D, CACNA1F, CACNA1H, CACNB1, CACNB2, CACNB3, CACNB4, CACTIN, CACUL1, CACYBP, CAD
16. CADM1, CADPS, CADPS2, CAGE1, CALB1, CALB2, CALCOCO1, CALCOCO2, CALD1, CALM1, CALM2, CALM3, CALML3, CALML6, CALR, CALU, CAMK1, CAMK1D, CAMK1G, CAMK2A, CAMK2D, CAMK2G, CAMK2N2, CAMK4, CAMKK1, CAMKK2, CAMKMT, CAMKV, CAMLG, CAMSAP1, CAMSAP3, CAMTA1, CAMTA2, CAND1, CAND2, CAP1, CAPG, CAPN1, CAPN10, CAPN3, CAPN7, CAPN9, CAPNS1, CAPRIN1, CAPS2, CARD19, CARD6, CARD8, CARF, CARHSP1
17. CARM1, CARNMT1, CASC3, CASK, CASP10, CASP14, CASP2, CASP3, CASP6, CASP7, CASP8, CASP8AP2, CASP9, CAST, CASZ1, CATSPERZ, CAV2, CAVIN1, CAVIN3, CBARP, CBFA2T2, CBFA2T3, CBFB, CBL, CBLB, CBLC, CBS, CBX1, CBX2, CBX3, CBX4, CBX5, CBX6, CBX7, CBX8, CBY1, CBY3, CC2D1A, CC2D1B, CCAR2, CCDC106, CCDC107, CCDC110, CCDC116, CCDC117, CCDC12, CCDC134, CCDC136, CCDC137, CCDC140
18. CCDC142, CCDC144NL, CCDC146, CCDC148, CCDC150, CCDC159, CCDC167, CCDC168, CCDC169, CCDC170, CCDC174, CCDC175, CCDC179, CCDC180, CCDC181, CCDC190, CCDC191, CCDC198, CCDC24, CCDC30, CCDC32, CCDC42, CCDC43, CCDC50, CCDC54, CCDC59, CCDC6, CCDC60, CCDC62, CCDC66, CCDC7, CCDC71, CCDC71L, CCDC8, CCDC82, CCDC85B, CCDC86, CCDC87, CCDC89, CCDC9, CCDC97, CCDC9B, CCER1, CCHCR1, CCL27, CCN3, CCNA1, CCNA2, CCNB1, CCNB1IP1
19. CCNB2, CCNB3, CCNC, CCND1, CCND2, CCND3, CCNDBP1, CCNE1, CCNE2, CCNF, CCNG1, CCNG2, CCNH, CCNI, CCNI2, CCNJ, CCNK, CCNL1, CCNL2, CCNO, CCNP, CCNQ, CCNT1, CCNT2, CCNY, CCNYL1, CCNYL2, CCS, CCSER1, CCSER2, CCT2, CCT3, CCT4, CCZ1, CCZ1B, CD2, CD2BP2, CD38, CD3E, CD44, CD8A, CDA, CDAN1, CDC14A, CDC14B, CDC14C, CDC23, CDC25A, CDC25B, CDC25C
20. CDC26, CDC27, CDC34, CDC40, CDC42EP1, CDC42EP2, CDC42EP3, CDC42EP4, CDC42EP5, CDC42SE1, CDC42SE2, CDC45, CDC5L, CDC6, CDC7, CDC73, CDCA2, CDCA3, CDCA4, CDCA5, CDCA7, CDCA7L, CDCA8, CDIN1, CDK1, CDK10, CDK11A, CDK11B, CDK12, CDK13, CDK14, CDK19, CDK2, CDK20, CDK2AP1, CDK2AP2, CDK3, CDK4, CDK5, CDK5R1, CDK5RAP2, CDK5RAP3, CDK6, CDK7, CDK8, CDK9, CDKL1, CDKL2, CDKL4, CDKL5
21. CDKN1A, CDKN1B, CDKN1C, CDKN2A, CDKN2AIP, CDKN2AIPNL, CDKN2C, CDKN2D, CDKN3, CDPF1, CDR2, CDRT4, CDS2, CDT1, CDV3, CDX1, CDX2, CDX4, CDY1, CDY2A, CDYL, CDYL2, CEBPA, CEBPB, CEBPD, CEBPE, CEBPG, CEBPZ, CECR2, CELF1, CELF2, CELF3, CELF4, CELF5, CELF6, CELSR1, CENATAC, CENPA, CENPB, CENPBD1P, CENPC, CENPE, CENPF, CENPH, CENPI, CENPK, CENPL, CENPM, CENPN, CENPO
22. CENPP, CENPQ, CENPS, CENPT, CENPU, CENPV, CENPW, CENPX, CEP126, CEP15, CEP162, CEP164, CEP170, CEP170B, CEP290, CEP350, CEP44, CEP55, CEP57, CEP72, CEP85, CERKL, CETN2, CFAP107, CFAP119, CFAP126, CFAP144, CFAP144P1, CFAP184, CFAP20, CFAP206, CFAP20DC, CFAP210, CFAP298, CFAP337, CFAP36, CFAP43, CFAP46, CFAP47, CFAP54, CFAP58, CFAP65, CFAP68, CFAP69, CFAP70, CFAP90, CFAP92, CFAP95, CFAP96, CFAP97
23. CFAP97D1, CFDP1, CFL1, CFL2, CFLAR, CGGBP1, CGRRF1, CHAF1A, CHAF1B, CHAMP1, CHAT, CHCHD1, CHCHD3, CHCT1, CHD1, CHD1L, CHD2, CHD3, CHD4, CHD5, CHD6, CHD7, CHD8, CHD9, CHEK1, CHEK2, CHERP, CHFR, CHGB, CHIC1, CHIC2, CHID1, CHLSN, CHMP1A, CHMP1B, CHMP2A, CHMP2B, CHMP3, CHN2, CHP1, CHP2, CHRAC1, CHSY3, CHTF18, CHTOP, CHUK, CHURC1, CIAO1, CIAO2B, CIAO3
24. CIAPIN1, CIART, CIB1, CIB2, CIBAR1, CIBAR2, CIC, CIDEA, CIDEB, CIDEC, CIITA, CILK1, CIMAP2, CIMIP2C, CIMIP4, CIMIP5, CIMIP6, CIMIP7, CINP, CIP2A, CIPC, CIR1, CIRBP, CIROZ, CISH, CIT, CITED1, CITED2, CITED4, CIZ1, CKAP2L, CKAP4, CKS1B, CKS2, CLASP1, CLASP2, CLASRP, CLC, CLCC1, CLCNKA, CLEC16A, CLHC1, CLIC1, CLIC3, CLIC4, CLINT1, CLIP4, CLK1, CLK2, CLK3
25. CLK4, CLN3, CLN6, CLNS1A, CLOCK, CLP1, CLPB, CLSPN, CLSTN1, CLTA, CLTB, CLU, CLUAP1, CMAS, CMIP, CMPK1, CMTM8, CMTR1, CMTR2, CNBD1, CNBD2, CNBP, CNGB1, CNKSR3, CNN2, CNN3, CNNM1, CNNM2, CNNM3, CNNM4, CNOT1, CNOT10, CNOT11, CNOT2, CNOT3, CNOT4, CNOT6, CNOT6L, CNOT7, CNOT8, CNOT9, CNPPD1, CNTD1, COA4, COBL, COG1, COG2, COG3, COG4, COG5
26. COG6, COG7, COG8, COIL, COMMD1, COMMD10, COMMD2, COMMD3, COMMD4, COMMD5, COMMD6, COMMD7, COMMD8, COMMD9, COMTD1, COP1, COPB2, COPRS, COPS2, COPS3, COPS4, COPS5, COPS6, COPS7A, COPS7B, COPS8, COPZ1, COPZ2, CORO2A, COX4I1, COX5B, COX8A, CPAP, CPD, CPE, CPLANE1, CPLX4, CPS1, CPSF1, CPSF2, CPSF3, CPSF4, CPSF4L, CPSF6, CPSF7, CPXCR1, CR2, CRABP2, CRACDL, CRADD
27. CRAMP1, CRBN, CRCP, CREB1, CREB3, CREB3L1, CREB3L2, CREB3L3, CREB3L4, CREB5, CREBBP, CREBL2, CREBRF, CREBZF, CREG1, CREM, CRIP2, CRIPT, CRK, CRKL, CRMP1, CRNKL1, CRP, CRTC1, CRTC2, CRTC3, CRX, CRY1, CRY2, CRYAA, CRYAB, CRYBA1, CRYBA4, CRYBG3, CRYGC, CRYGD, CRYGS, CSDC2, CSE1L, CSKMT, CSNK1A1, CSNK1D, CSNK1E, CSNK1G3, CSNK2A1, CSNK2A2, CSNK2B, CSPP1, CSRNP1, CSRNP2
28. CSRNP3, CSRP1, CSRP2, CSRP3, CST11, CSTB, CSTF1, CSTF2, CSTF2T, CSTF3, CSTPP1, CT45A1, CT45A10, CT45A2, CT45A3, CT45A5, CT45A6, CTBP1, CTBP2, CTC1, CTCF, CTCFL, CTDNEP1, CTDP1, CTDSP1, CTDSP2, CTDSPL, CTDSPL2, CTNNB1, CTNNBIP1, CTNNBL1, CTNND1, CTNND2, CTR9, CTSE, CTSH, CUEDC1, CUEDC2, CUL1, CUL2, CUL3, CUL4A, CUL4B, CUL5, CUSTOS, CUTC, CUX1, CUX2, CWC15, CWC22
29. CWC25, CWC27, CWF19L1, CWF19L2, CXCR4, CXXC1, CXXC5, CXorf38, CXorf49, CXorf58, CXorf65, CYBC1, CYBRD1, CYFIP1, CYGB, CYLD, CYP1A1, CYS1, CYTH1, CYTH2, DAAM1, DACH1, DACH2, DACT1, DAG1, DAP, DAP3, DAPK2, DAPK3, DAPL1, DAXX, DAZ1, DAZ2, DAZ3, DAZ4, DAZAP1, DAZAP2, DAZL, DBF4, DBF4B, DBNDD1, DBP, DBR1, DBX1, DBX2, DCAF1, DCAF11, DCAF13, DCAF15, DCAF17
30. DCAF5, DCAF6, DCAF7, DCAF8, DCAF8L1, DCAF8L2, DCANP1, DCDC1, DCK, DCLK3, DCLRE1A, DCLRE1B, DCLRE1C, DCP1A, DCP1B, DCP2, DCPS, DCTN3, DCTN4, DCUN1D1, DCUN1D2, DCUN1D3, DCUN1D4, DCUN1D5, DCX, DDA1, DDB1, DDB2, DDIAS, DDIT3, DDIT4, DDIT4L, DDN, DDX1, DDX10, DDX11, DDX17, DDX18, DDX19A, DDX19B, DDX20, DDX21, DDX23, DDX24, DDX25, DDX27, DDX28, DDX31, DDX39A, DDX39B
31. DDX3X, DDX3Y, DDX41, DDX42, DDX43, DDX46, DDX47, DDX49, DDX5, DDX50, DDX51, DDX52, DDX53, DDX54, DDX55, DDX56, DDX6, DEAF1, DEDD, DEDD2, DEF6, DEF8, DEFB118, DEFB129, DEK, DENND11, DENND4A, DENND4C, DENND5B, DENND6A, DENND6B, DENR, DEPDC1, DEPDC1B, DEPDC4, DEPDC7, DEPP1, DERPC, DESI1, DET1, DFFA, DFFB, DGCR2, DGCR6, DGCR6L, DGCR8, DGKA, DGKD, DGKE, DGKI
32. DGKQ, DGKZ, DHFR, DHRS2, DHRS4, DHX15, DHX16, DHX30, DHX32, DHX33, DHX34, DHX35, DHX36, DHX37, DHX38, DHX40, DHX57, DHX8, DHX9, DIAPH2, DIDO1, DIMT1, DIP2A, DIS3, DISC1, DKC1, DKKL1, DLEU7, DLG1, DLG5, DLGAP1, DLGAP2, DLGAP3, DLGAP4, DLGAP5, DLL1, DLX1, DLX2, DLX3, DLX4, DLX5, DLX6, DMAC2L, DMAP1, DMBX1, DMC1, DMP1, DMRT1, DMRT2, DMRT3
33. DMRTA1, DMRTA2, DMRTB1, DMRTC1, DMRTC2, DMTF1, DMWD, DMXL1, DMXL2, DNA2, DNAAF10, DNAAF19, DNAAF4, DNAAF6, DNAAF8, DNAAF9, DNAJA1, DNAJA2, DNAJA3, DNAJB1, DNAJB2, DNAJB5, DNAJB6, DNAJB9, DNAJC1, DNAJC14, DNAJC17, DNAJC2, DNAJC5, DNAJC6, DNAJC7, DNAJC8, DNASE1, DNASE1L2, DNASE1L3, DNASE2, DND1, DNHD1, DNMT1, DNMT3A, DNMT3B, DNMT3L, DNPH1, DNTT, DNTTIP1, DNTTIP2, DOCK8, DOK2, DOK3, DOK7
34. DONSON, DOP1A, DOP1B, DORIP1, DOT1L, DPCD, DPF1, DPF2, DPF3, DPH1, DPH3, DPH7, DPM1, DPP10, DPPA2, DPPA3, DPPA4, DPRX, DPY30, DPYSL2, DPYSL3, DQX1, DR1, DRAP1, DRGX, DRICH1, DROSHA, DSCC1, DSCR4, DSG2, DSN1, DSP, DST, DSTN, DTD1, DTL, DTNA, DTNBP1, DTWD1, DTWD2, DTX1, DTX2, DTX3, DTX3L, DUS2, DUS3L, DUSP1, DUSP10, DUSP11, DUSP12
35. DUSP14, DUSP15, DUSP16, DUSP18, DUSP2, DUSP21, DUSP22, DUSP23, DUSP26, DUSP3, DUSP4, DUSP5, DUSP6, DUSP8, DUSP9, DUT, DUX4, DUX4L2, DUX4L4, DUX4L5, DUX4L6, DUX4L7, DUXA, DXO, DYDC1, DYNC1H1, DYNC1I1, DYNC1LI1, DYNLL1, DYNLT3, DYNLT4, DYRK1A, DYRK1B, DYRK2, DYRK3, DZIP1, E2F1, E2F2, E2F3, E2F4, E2F5, E2F6, E2F7, E2F8, E4F1, EAF1, EAF2, EAPP, EBF1, EBF2
36. EBF3, EBF4, EBLN2, EBNA1BP2, ECD, ECE1, ECI2, ECPAS, ECSIT, ECT2, ECT2L, EDARADD, EDC4, EDF1, EDRF1, EEA1, EED, EEF1A1, EEF1A2, EEF1B2, EEF1D, EEF1E1, EEF1G, EEF2, EEFSEC, EEIG1, EEIG2, EFCAB12, EFCAB6, EFHC2, EFHD2, EFR3A, EFR3B, EFTUD2, EGF, EGFR, EGLN1, EGLN2, EGLN3, EGR1, EGR2, EGR3, EGR4, EHD2, EHD3, EHF, EHMT1, EHMT2, EID1, EID2
37. EID2B, EID3, EIF1, EIF1AD, EIF1AX, EIF1AY, EIF1B, EIF2AK2, EIF2S1, EIF2S2, EIF2S3, EIF3B, EIF3E, EIF3F, EIF3G, EIF3K, EIF3L, EIF4A1, EIF4A3, EIF4E, EIF4EBP1, EIF4EBP2, EIF4EBP3, EIF4ENIF1, EIF4G1, EIF5, EIF5A, EIF5A2, EIF5AL1, EIF5B, EIF6, EIPR1, ELAC1, ELAC2, ELAVL1, ELAVL2, ELAVL3, ELAVL4, ELF1, ELF2, ELF3, ELF4, ELF5, ELK1, ELK3, ELK4, ELL, ELL2, ELL3, ELMOD1
38. ELMOD3, ELOA, ELOA2, ELOB, ELOC, ELOF1, ELOVL5, ELP1, ELP2, ELP3, ELP4, ELP5, ELP6, EMC2, EMC4, EMC8, EMD, EME1, EME2, EMG1, EML1, EML2, EML3, EML5, EML6, EMSY, EMX1, EMX2, EN1, EN2, ENAH, ENC1, ENDOG, ENKD1, ENKUR, ENO1, ENOPH1, ENSA, ENY2, EOMES, EP300, EP400, EP400P1, EPAS1, EPB41, EPB41L1, EPB41L2, EPB41L3, EPB41L4A, EPC1
39. EPC2, EPHX1, EPM2A, EPN1, EPN3, EPPK1, EPRS1, EPS15, EPS15L1, EPS8, EQTN, ERAL1, ERBB2, ERBB4, ERBIN, ERCC1, ERCC2, ERCC3, ERCC4, ERCC5, ERCC6, ERCC6L, ERCC6L2, ERCC8, ERF, ERG, ERGIC2, ERH, ERI1, ERI2, ERICH1, ERICH2, ERICH3, ERICH4, ERICH5, ERICH6, ERICH6B, ERN1, ERN2, ERO1B, ERRFI1, ESCO1, ESCO2, ESF1, ESPL1, ESR1, ESR2, ESRP1, ESRP2, ESRRA
40. ESRRB, ESRRG, ESS2, ESX1, ETF1, ETHE1, ETS1, ETS2, ETV1, ETV2, ETV3, ETV3L, ETV4, ETV5, ETV6, ETV7, EURL, EVA1B, EVC2, EVI5, EVPL, EVX1, EVX2, EWSR1, EXD1, EXD2, EXD3, EXO1, EXO5, EXOC1, EXOC2, EXOC3L2, EXOC3L4, EXOC4, EXOC5, EXOC6, EXOC6B, EXOC8, EXOSC1, EXOSC10, EXOSC2, EXOSC3, EXOSC4, EXOSC5, EXOSC6, EXOSC7, EXOSC8, EXOSC9, EXPH5, EXTL3
41. EYA1, EYA2, EYA3, EYA4, EZH1, EZH2, EZHIP, F13A1, F8A3, FAAP100, FAAP20, FAAP24, FABP1, FABP4, FAF1, FAM107A, FAM107B, FAM110C, FAM111A, FAM111B, FAM117A, FAM120A, FAM120A2P, FAM120B, FAM120C, FAM124A, FAM124B, FAM131B, FAM131C, FAM133A, FAM133B, FAM135A, FAM13B, FAM13C, FAM149A, FAM149B1, FAM153A, FAM153B, FAM156A, FAM161A, FAM161B, FAM163A, FAM163B, FAM167A, FAM167B, FAM168A, FAM168B, FAM169A, FAM170A, FAM170B
42. FAM177A1, FAM177B, FAM178B, FAM180A, FAM180B, FAM181A, FAM181B, FAM184A, FAM199X, FAM200B, FAM200C, FAM204A, FAM216A, FAM217A, FAM217B, FAM219A, FAM219B, FAM220A, FAM222A, FAM227A, FAM227B, FAM228A, FAM228B, FAM229A, FAM27E3, FAM32A, FAM3B, FAM3D, FAM47A, FAM47B, FAM47E, FAM50A, FAM50B, FAM53A, FAM53B, FAM53C, FAM76A, FAM76B, FAM83H, FAM89A, FAM89B, FAM90A1, FAM91A1, FAM98B, FAM98C, FAM9A, FAM9B, FAM9C, FAN1, FANCA
43. FANCB, FANCC, FANCD2, FANCE, FANCF, FANCG, FANCI, FANCL, FANCM, FANK1, FARSB, FASLG, FASN, FASTK, FASTKD1, FASTKD3, FASTKD5, FAT1, FAT2, FAU, FBH1, FBL, FBRS, FBRSL1, FBXL12, FBXL18, FBXL19, FBXL21P, FBXL3, FBXL4, FBXL6, FBXO10, FBXO11, FBXO15, FBXO21, FBXO25, FBXO28, FBXO3, FBXO31, FBXO32, FBXO33, FBXO34, FBXO36, FBXO38, FBXO39, FBXO4, FBXO43, FBXO46, FBXO47, FBXO48
44. FBXO5, FBXO7, FBXO8, FBXW10, FBXW10B, FBXW11, FBXW12, FBXW2, FBXW4, FBXW7, FBXW8, FBXW9, FCF1, FCHO2, FEM1B, FEN1, FER, FERD3L, FERMT2, FES, FEV, FEZ1, FEZF1, FEZF2, FGD2, FGF1, FGF12, FGF13, FGF14, FGF2, FGFR1, FGFR2, FGFR3, FGFRL1, FHIT, FHL1, FHL2, FHL3, FHL5, FIBP, FIGLA, FIGN, FIGNL1, FILIP1L, FIP1L1, FIZ1, FKBP15, FKBP3, FKBP4, FKBP5
45. FKBP8, FLCN, FLG, FLI1, FLII, FLNA, FLNB, FLT4, FLYWCH1, FMC1, FMN1, FMN2, FMNL2, FMR1, FN1, FNBP1, FNBP1L, FNBP4, FNDC11, FNDC3A, FNDC8, FNTA, FNTB, FOS, FOSB, FOSL1, FOSL2, FOXA1, FOXA2, FOXA3, FOXB1, FOXB2, FOXC1, FOXC2, FOXD1, FOXD2, FOXD3, FOXD4, FOXD4L1, FOXD4L3, FOXD4L4, FOXD4L5, FOXD4L6, FOXE1, FOXE3, FOXF1, FOXF2, FOXG1, FOXH1, FOXI1
46. FOXI2, FOXI3, FOXJ1, FOXJ2, FOXJ3, FOXK1, FOXK2, FOXL1, FOXL2, FOXM1, FOXN1, FOXN2, FOXN3, FOXN4, FOXO1, FOXO3, FOXO4, FOXO6, FOXP1, FOXP2, FOXP3, FOXP4, FOXQ1, FOXR1, FOXR2, FOXS1, FRA10AC1, FRAT1, FRAT2, FRG1, FRG2, FRG2B, FRG2C, FRK, FRMPD1, FRMPD3, FRMPD4, FRS2, FSAF1, FSBP, FSCB, FSCN1, FSD1, FSTL3, FTO, FTSJ1, FTSJ3, FUBP1, FUBP3, FUNDC2
47. FUS, FXR1, FXR2, FYB1, FYB2, FYN, FYTTD1, FZR1, G2E3, G3BP1, G3BP2, GABBR1, GABPA, GABPB1, GABPB2, GABRB3, GADD45A, GADD45B, GADD45G, GADD45GIP1, GADL1, GAGE1, GAGE10, GAGE12B, GAGE12F, GAGE12G, GAGE12H, GAGE12I, GAGE12J, GAGE13, GAGE2A, GAGE2B, GAGE2E, GAGE4, GAGE5, GAGE6, GAGE7, GAGE8, GAK, GAL, GAN, GAPDH, GAR1, GAREM1, GARIN1A, GARIN1B, GARIN2, GARIN3, GARIN4, GARIN5A
48. GARIN6, GARNL3, GARS1, GAS2L1, GASK1A, GASK1B, GATA1, GATA2, GATA3, GATA4, GATA5, GATA6, GATAD1, GATAD2A, GATAD2B, GBF1, GBP2, GBP4, GBX1, GBX2, GCAT, GCFC2, GCH1, GCHFR, GCK, GCKR, GCLC, GCM1, GCM2, GCN1, GCNA, GDAP2, GDF5, GEMIN2, GEMIN4, GEMIN5, GEMIN6, GEMIN7, GEMIN8, GEN1, GET1, GET3, GFER, GFI1, GFI1B, GFOD2, GFRA1, GGN, GGNBP2, GHRHR
49. GID4, GID8, GIGYF2, GIN1, GINS1, GINS2, GINS3, GINS4, GIT2, GLCCI1, GLE1, GLI1, GLI2, GLI3, GLI4, GLIS1, GLIS2, GLIS3, GLMN, GLRX2, GLS2, GLYR1, GMCL1, GMEB1, GMEB2, GMNC, GMNN, GNAI1, GNAQ, GNAZ, GNB1L, GNL1, GNL2, GNL3, GNL3L, GOLGA3, GOLGA4, GOLGA5, GOLGA6A, GOLGA6B, GOLGA6C, GOLGA6D, GOLGA6L10, GOLGA6L19, GOLGA6L2, GOLGA6L4, GOLGA6L6, GOLGA6L9, GOLGA8H, GOLGA8K
50. GOLGA8N, GOLGA8O, GOLGA8R, GOLIM4, GON4L, GON7, GORAB, GORASP2, GOSR1, GOT2, GP2, GPALPP1, GPAM, GPATCH1, GPATCH11, GPATCH2, GPATCH2L, GPATCH3, GPATCH4, GPATCH8, GPBP1, GPBP1L1, GPHN, GPKOW, GPN1, GPRASP2, GPRASP3, GPRIN2, GPRIN3, GPS1, GPS2, GPSM2, GPX2, GPX4, GRAMD1B, GRAMD2B, GRAP2, GRB2, GREB1, GREB1L, GRHL1, GRHL2, GRHL3, GRID2IP, GRIFIN, GRIN2A, GRIN2B, GRIN2C, GRIPAP1, GRK2
51. GRK3, GRK4, GRK5, GRK6, GRSF1, GRTP1, GRWD1, GRXCR2, GSC, GSC2, GSDMC, GSK3A, GSK3B, GSTCD, GSTO1, GSTP1, GSTT1, GSX1, GSX2, GTF2A1, GTF2A1L, GTF2A2, GTF2B, GTF2E1, GTF2E2, GTF2F1, GTF2F2, GTF2H1, GTF2H2, GTF2H2C, GTF2H3, GTF2H4, GTF2H5, GTF2I, GTF2IRD1, GTF2IRD2, GTF2IRD2B, GTF3A, GTF3C1, GTF3C2, GTF3C3, GTF3C4, GTF3C5, GTF3C6, GTPBP10, GTPBP4, GYS1, GZF1, GZMB, GZMH
52. H1-0, H1-1, H1-10, H1-2, H1-3, H1-4, H1-5, H1-6, H1-7, H1-8, H2AB1, H2AB3, H2AC1, H2AC12, H2AC14, H2AC15, H2AC18, H2AC20, H2AC21, H2AC25, H2AC4, H2AC6, H2AC7, H2AJ, H2AP, H2AX, H2AZ1, H2AZ2, H2BC1, H2BC11, H2BC12, H2BC13, H2BC14, H2BC15, H2BC17, H2BC18, H2BC21, H2BC26, H2BC3, H2BC5, H2BC7, H2BC9, H2BW1, H2BW2, H3-3A, H3-4, H3-5, H3C11, H3C15, H4C4
53. H4C7, HABP4, HADH, HADHA, HAND1, HAND2, HAPSTR1, HARBI1, HARS1, HARS2, HASPIN, HAT1, HAX1, HBE1, HBEGF, HBP1, HCCS, HCFC1, HCFC1R1, HCFC2, HCK, HCLS1, HDAC1, HDAC10, HDAC11, HDAC2, HDAC3, HDAC4, HDAC5, HDAC6, HDAC7, HDAC8, HDAC9, HDC, HDGF, HDGFL1, HDLBP, HDX, HEATR1, HEATR3, HEATR4, HEATR6, HEATR9, HEBP2, HECTD2, HECW1, HELB, HELLS, HELQ, HELT
54. HELZ, HELZ2, HEMGN, HEPN1, HERC2, HERC5, HES1, HES2, HES3, HES4, HES5, HES6, HES7, HESX1, HEXD, HEXIM1, HEXIM2, HEY1, HEY2, HEYL, HFM1, HGH1, HHATL, HHEX, HIC1, HIC2, HIF1A, HIF1AN, HIF3A, HIKESHI, HINFP, HINT1, HINT3, HIP1, HIP1R, HIPK1, HIPK2, HIPK3, HIRA, HIRIP3, HIVEP1, HIVEP2, HIVEP3, HJURP, HLA-A, HLF, HLTF, HLX, HMBOX1, HMBS